Relations of Homo sapiens CDIPT in Comparative Toxicogenomics Database, through Pathway Commons
Pathway Commons computed the links between genes from records about chemicals. Many just mean that two genes share a chemical or a treatment in the cited papers.

CDIPT has its expression controlled by INS [PMID 28628672].
CDIPT is affected by 3-isobutyl-1-methyl-7H-xanthine [PMID 28628672]; 5-fluorouracil [PMID 16584549]; Bisphenol B [PMID 34186270]; CGP 52608 [PMID 28238834]; bisphenol A [PMID 28628672, 34186270, 37567409]; clozapine [PMID 34122009]; cyclosporin A [PMID 20106945, 25562108]; dexamethasone [PMID 28628672]; indometacin [PMID 28628672]; ivermectin [PMID 32959892]; ozone [PMID 35430440]; sodium arsenite [PMID 33939924]; urethane [PMID 28818685]; valproic acid [PMID 15901671, 23179753, 29154799].
CDIPT is in a complex with CAPRIN1; RORA.